MNXR171438: 3beta-hydroxysteroid-4beta-carboxylate 3-dehydrogenase (decarboxylating)

Reaction: CO2 (MNXM13) + NADPH (MNXM738702) + a 4alpha-methyl-3-oxosteroid (MNXM743103) = NADP(+) (MNXM5) + a 3beta-hydroxy-4alpha-methylsteroid-4beta-carboxylate (MNXM743102)
Not balanced or not checked.
Compounds:
- CO2 (MNXM13; chebi:16526), CO2, charge 0, SMILES O=C=O
- NADPH (MNXM738702; chebi:57783), C21H26N7O17P3, charge -4, SMILES NC(=O)C1=CN([C@@H]2O[C@H](COP(=O)([O-])OP(=O)([O-])OC[C@H]3O[C@@H](N4C=NC5=C4N=CN=C5N)[C@H](OP(=O)([O-])[O-])[C@@H]3O)[C@@H](O)[C@H]2O)C=CC1
- a 4alpha-methyl-3-oxosteroid (MNXM743103; chebi:143570), C20H31O*, charge 0, SMILES [*]C1CCC2C3CCC4[C@H](C)C(=O)CCC4(C)C3CCC12C
- NADP(+) (MNXM5; chebi:58349), C21H25N7O17P3, charge -3, SMILES NC(=O)C1=CC=C[N+]([C@@H]2O[C@H](COP(=O)([O-])OP(=O)([O-])OC[C@H]3O[C@@H](N4C=NC5=C4N=CN=C5N)[C@H](OP(=O)([O-])[O-])[C@@H]3O)[C@@H](O)[C@H]2O)=C1
- a 3beta-hydroxy-4alpha-methylsteroid-4beta-carboxylate (MNXM743102; chebi:143569), C21H32O3*, charge -1, SMILES [*]C1CCC2C3CCC4C(C)(CC[C@H](O)[C@]4(C)C(=O)[O-])C3CCC12C
EC numbers: 1.1.1.417 (3beta-hydroxysteroid-4beta-carboxylate 3-dehydrogenase (decarboxylating))

The same reaction in each source database:
- Rhea 60088: a 3beta-hydroxy-4alpha-methylsteroid-4beta-carboxylate + NADP(+) = a 4alpha-methyl-3-oxosteroid + CO2 + NADPH
